UBE2K: pathway-derived functional interactions
Reactome functional interaction network. Organism: Homo sapiens.

UBE2K is functionally linked, without direction, to [same complex, shared input] RPS27A, UBA52, UBB, UBC.
UBE2K is functionally linked, without direction, to [shared input] UBA1.